SQSTM1 (sequestosome 1)
Signalling relations curated in SPIKE. Organism: Homo sapiens.

Member of: p62-protein aggregates (complex)
Upstream: WDFY3 activates (+) SQSTM1 by physical interaction [Clausen 2010, PMID 20168092] [Filimonenko 2010, PMID 20417604]
Upstream: Autophagosome inhibits (-) SQSTM1 by protein degradation. degrades p62 and its cargo- protein aggregates [Pankiv 2007, PMID 17580304] [Bjrky 2005, PMID 16286508] [Ichimura 2008, PMID 18776737]
Upstream: Autolysosome inhibits (-) SQSTM1 by protein degradation. p62 is degraded within autolysosome [Ichimura 2008, PMID 18776737]
Upstream: LC3-PE activates (+) SQSTM1 by physical interaction. interaction with LC3-II brings p62 and its cargo- ubiquitinated protein aggregates- to the autophagosome where it is degraded [Ichimura 2008, PMID 18776737] [Kirkin 2009, PMID 19250911] [Shvets 2008, PMID 18653543] [Bjrky 2005, PMID 16286508] [Pankiv 2007, PMID 17580304]
Downstream: SQSTM1 inhibits (-) Damaged mitochondria by physical interaction. p62 binds ubiquitinated damaged mitochondria, promotes degradation by autophagy [Ding 2010, PMID 20573959]
Downstream: SQSTM1 inhibits (-) protein aggregates by physical interaction. binds ubiquitinated protein aggregates and brings them to autophagosome for degradation [Tan 2007, PMID 18204306] [Seibenhener 2004, PMID 15340068]
Interacts with: UBC [PMID 8702753]; TRIM63 (Y2H) [PMID 18157088]; GABARAPL1 (IP) [PMID 16189514, 20562859]; RAD23A (IP) [PMID 16189514, 16713569]; NBR1 [PMID 19250911]; PRKCZ (IP) [PMID 16189514]; PRKCI (IP) [PMID 16189514]; LCK (IP) [PMID 16189514]; ERCC2 (IP) [PMID 16189514]; MAP1LC3B (IP) [PMID 16169070, 20562859]; TOE1 (IP) [PMID 16169070]; MAP1LC3C [PMID 20562859]; GABARAP [PMID 19250911]; IKBKG (IP) [PMID 16874300]; RPS27A [PMID 19427028]; SQSTM1 (Y2H) [PMID 16169070]; SQSTM1 (Y2H) [PMID 16169070]; GABARAPL2 (IP) [PMID 16189514, 20562859]; HAP1 (Y2H) [PMID 16169070]; SMURF2 (Y2H) [PMID 18157088]; MALT1 (IP) [PMID 16874300]; CASP8 (IP) [PMID 19427028]; MAP1LC3A (Y2H) [PMID 16169070, 19427866, 20562859]; C14orf139 (IP) [PMID 16169070]; TRAF6 (IP) [PMID 10747026, 16189514, 16874300]
Interacts with: NTRK3 (IP) [PMID 16189514]